HUWE1: pathway-derived functional interactions
Reactome functional interaction network. Organism: Homo sapiens.

- HUWE1 acts on [activation] MAX, MYC.
- HUWE1 acts on [catalysis, same complex, shared input] UBE2A.
- HUWE1 acts on and is acted on by [catalysis, same complex, shared input] RPS27A, UBA52, UBB, UBC.
- HUWE1 acts on and is acted on by [catalysis, shared input] BTRC, CCNF, CUL1, DTX3L, FBXL12, FBXL13, FBXL14, FBXL15, FBXL16, FBXL18, FBXL19, FBXL20, FBXL21P, FBXL22, FBXL3, FBXL4, FBXL5, FBXL7, FBXL8, FBXO10, FBXO11, FBXO15, FBXO17, FBXO2, FBXO21, FBXO22, FBXO27, FBXO30, FBXO31, FBXO32, FBXO4, FBXO40, FBXO41, FBXO44, FBXO6, FBXO7, FBXO9, FBXW10, FBXW11, FBXW12, FBXW2, FBXW4, FBXW5, FBXW7, FBXW8, FBXW9, HECTD2, HERC5, HERC6, LMO7, LONRF1, MIB2, MYLIP, NEDD4L, RBBP6, RBCK1, RBX1, RLIM, RNF114, RNF115, RNF144B, RNF19A, RNF19B, RNF213, RNF217, SIAH1, SIAH2, SKP1, SKP2, SMURF2, SPSB1, TRIM21, TRIM36, TRIM69, TRIP12, UBR2, UNKL, WSB1, ZNRF1, ZNRF2.
- HUWE1 is functionally linked, without direction, to [same complex, shared input] CDKN2A.